MNXR184112: reaction in the MetaNetX namespace

Reaction: L-1-PHOSPHATIDYL-ETHANOLAMINE + glycerol = ethanolamine
Not balanced or not checked.
Compounds:
- L-1-PHOSPHATIDYL-ETHANOLAMINE (MNXM1108119; seedM:cpd27339), C7H12NO8P*2, charge 0, SMILES [*]C(=O)OC[C@H](COP(=O)([O-])OCC[NH3+])OC([*])=O
- glycerol (MNXM89612; chebi:17754), C3H8O3, charge 0, SMILES OCC(O)CO
- ethanolamine (MNXM218; chebi:57603), C2H8NO, charge 1, SMILES [NH3+]CCO

The same reaction in each source database:
- ModelSEED rxn41549: Glycerol + L-1-PHOSPHATIDYL-ETHANOLAMINE = Aminoethanol
